Organism: Yersinia pseudotuberculosis serotype O:1b (strain IP 31758)

Sub-pathway: ADP-L-glycero-beta-D-manno-heptose from D-glycero-beta-D-manno-heptose 7-phosphate
Step 1 of 4: Bifunctional protein HldE, gene hldE (YpsIP31758_0564), UniProt A7FE79, EC 2.7.1.167, 2.7.7.70
  D-glycero-beta-D-manno-heptose 7-phosphate + ATP = D-glycero-beta-D-manno-heptose 1,7-bisphosphate + ADP + H(+) [RHEA:27473]
  D-glycero-beta-D-manno-heptose 1-phosphate + ATP + H(+) = ADP-D-glycero-beta-D-manno-heptose + diphosphate [RHEA:27465]
  Evidence for the pathway: by sequence model
Step 3 of 4: Bifunctional protein HldE, gene hldE (YpsIP31758_0564), UniProt A7FE79, EC 2.7.1.167, 2.7.7.70
  D-glycero-beta-D-manno-heptose 7-phosphate + ATP = D-glycero-beta-D-manno-heptose 1,7-bisphosphate + ADP + H(+) [RHEA:27473]
  D-glycero-beta-D-manno-heptose 1-phosphate + ATP + H(+) = ADP-D-glycero-beta-D-manno-heptose + diphosphate [RHEA:27465]
  Function: Catalyzes the phosphorylation of D-glycero-D-manno-heptose 7-phosphate at the C-1 position to selectively form D-glycero-beta-D-manno-heptose-1,7-bisphosphate.
  Function: Catalyzes the ADP transfer from ATP to D-glycero-beta-D-manno-heptose 1-phosphate, yielding ADP-D-glycero-beta-D-manno-heptose.
  Evidence for the pathway: by sequence model
Step 4 of 4: ADP-L-glycero-D-manno-heptose-6-epimerase, gene hldD (YpsIP31758_0070), UniProt A7FCU3, EC 5.1.3.20
  ADP-D-glycero-beta-D-manno-heptose = ADP-L-glycero-beta-D-manno-heptose [RHEA:17577]
  Cofactors: NADP(+)
  Function: Catalyzes the interconversion between ADP-D-glycero-beta-D-manno-heptose and ADP-L-glycero-beta-D-manno-heptose via an epimerization at carbon 6 of the heptose.
  Evidence for the pathway: by sequence model

Pathway: ADP-L-glycero-beta-D-manno-heptose biosynthesis (nucleotide-sugar biosynthesis) in Yersinia pseudotuberculosis serotype O:1b (strain IP 31758).
